Curated chemical-gene interactions, Comparative Toxicogenomics Database
Organism: organism not stated

Interactions in context:
- the compound binds to and results in decreased activity of ADRA1A protein (PMID 9829161)
- the compound binds to and results in increased activity of HTR1A protein (PMID 9829161)

Compound: urapidil (MeSH C015568)
